Nicotine
Cavia, Comparative Toxicogenomics Database, MeSH D009538

Nicotine results in increased secretion of protein:
- NPY (PMID 2784250)
